MNXR176663: oligosaccharide transferase to O-glycosylate proteins

Reaction: di-trans,octa-cis-undecaprenyl diphosphate (MNXM1364683) + 2 H(+) (MNXM1) + a 3-O-[alpha-D-glucosyl-(1->3)-N,N'-diacetyl-beta-D-bacillosaminyl]-(Ser)-[protein] (MNXM97680) = Protein-L-serines (MNXM680861) + alpha-D-glucosyl-(1->3)-N,N'-diacetyl-alpha-D-bacillosaminyl-diphospho-di-trans,octa-cis-undecaprenol (MNXM97559)
Mass and charge balanced.
Compounds:
- di-trans,octa-cis-undecaprenyl diphosphate (MNXM1364683; chebi:58405), C55H89O7P2, charge -3, SMILES CC(C)=CCC/C(C)=C/CC/C(C)=C/CC/C(C)=C\CC/C(C)=C\CC/C(C)=C\CC/C(C)=C\CC/C(C)=C\CC/C(C)=C\CC/C(C)=C\CC/C(C)=C\COP(=O)([O-])OP(=O)([O-])[O-]
- H(+) (MNXM1; mnx:PROTON), H, charge 1, SMILES [H+]
- a 3-O-[alpha-D-glucosyl-(1->3)-N,N'-diacetyl-beta-D-bacillosaminyl]-(Ser)-[protein] (MNXM97680; metacycM:Protein-disaccharide-L-ser), C19H31N3O11*2, charge 0, SMILES [*]N[C@@H](CO[C@@H]1O[C@H](C)[C@@H](NC(C)=O)[C@H](O[C@H]2O[C@H](CO)[C@@H](O)[C@H](O)[C@H]2O)[C@H]1NC(C)=O)C([*])=O
- Protein-L-serines (MNXM680861; seedM:cpd27943), C3H6NO2*2, charge 1, SMILES [*][NH2+][C@@H](CO)C([*])=O
- alpha-D-glucosyl-(1->3)-N,N'-diacetyl-alpha-D-bacillosaminyl-diphospho-di-trans,octa-cis-undecaprenol (MNXM97559; metacycM:CPD-14297), C71H116N2O16P2, charge -2, SMILES CC(=O)N[C@H]1[C@@H](OP(=O)([O-])OP(=O)([O-])OC/C=C(/C)CC/C=C(/C)CC/C=C(/C)CC/C=C(/C)CC/C=C(/C)CC/C=C(/C)CC/C=C(/C)CC/C=C(\C)CC/C=C(\C)CC/C=C(\C)CCC=C(C)C)O[C@H](C)[C@@H](NC(C)=O)[C@@H]1O[C@H]1O[C@H](CO)[C@@H](O)[C@H](O)[C@H]1O
EC numbers: 2.4.1.-

The same reaction in each source database:
- ModelSEED rxn23577 (oligosaccharide transferase to O-glycosylate proteins; RXN-13318.c; a [protein]-O-disaccharide-L-serine synthase): glucosaminyl-alpha1,3-N,N'-diacetylbacillosaminyl-alpha1-diphospho-di-trans,octa-cis-undecaprenol + Protein-L-serines = Bactoprenyl diphosphate + Protein-disaccharide-L-ser
